Regulated operon: ykuFG
Species: Bacillus subtilis 168
Database: DBTBS 4.1

Genes
Genes Synonyms Direction Genome position Function COG ID
ykuF
+ 1478072..1478836 COG1028IQR
ykuG
+ 1478441..1480723

 

Operon evidence: Northern blotting (3.5 kb transcript)
Reference: Matsuoka H, et al. (2006)

Promoters

Binding factor Regulation Location Absolute position Binding seq.(cis-element) Experimental evidence
YsiA Negative -36:+27 1477998..1478060 TGTGCTGACAGAGGCAGGGATATAATGATAGAATATTATTGAATGAATAATCATTCACAATTG Matsuoka H, et al. (2006): NB DB PE GS FT RG
SigA Promoter -36:+27 1477998..1478060 TGTGCTGACAGAGGCAGGGATATAATGATAGAATATTATTGAATGAATAATCATTCACAATTG Matsuoka H, et al. (2006): PE NB

Terminator

Terminator sequence Absolute position Position from stop codon Free energy [kcal/mol] Downstream of
GAATAAACTGCAAAACAAGCGAACGTTAAAACTGGTCGTTCGCTTGTTTTATTTTCTATTT
               >>>>>>>>>>>>>    <<<<<<<<<<<<<<
1481461..1481491
738..768
-16.9
ykuG
